Drug: Mirtazapine hydrate (JAN)
KEGG drug D11056

Properties:
Formula: C17H19N3. xH2O

Efficacy:
Antidepressant, Serotonin receptor antagonist

Targets:
HTR2
HTR3
ADRA2

Pathways of the targets:
Neuroactive ligand-receptor interaction (hsa04080)
Serotonergic synapse (hsa04726)

Metabolism:
Enzyme: CYP1A2, CYP2D6, CYP3A4

Class:
Cardiovascular agent
DG01466  Adrenergic receptor antagonist
DG01465  alpha-Adrenergic receptor antagonist
DG01460  alpha2-Adrenergic receptor antagonist
Neuropsychiatric agent
DG01729  Tetracyclic antidepressant
DG03077  Noradrenergic and specific serotonergic antidepressant (NaSSA)
Gastrointestinal agent
DG01489  5-HT3-receptor antagonist
Metabolizing enzyme substrate
DG01892  CYP1A2 substrate
DG01644  CYP2D6 substrate
DG01633  CYP3A/CYP3A4 substrate
DG02913  CYP3A4 substrate

Classification:
Anatomical Therapeutic Chemical (ATC) classification > N NERVOUS SYSTEM > N06 PSYCHOANALEPTICS > N06A ANTIDEPRESSANTS > N06AX Other antidepressants > N06AX11 Mirtazapine
Drug groups > Cardiovascular agent > DG01466  Adrenergic receptor antagonist > DG01465  alpha-Adrenergic receptor antagonist > DG01460  alpha2-Adrenergic receptor antagonist > DG02838  Mirtazapine
Drug groups > Neuropsychiatric agent > DG01729  Tetracyclic antidepressant > DG02838  Mirtazapine
Drug groups > Neuropsychiatric agent > DG03077  Noradrenergic and specific serotonergic antidepressant (NaSSA) > DG02838  Mirtazapine
Drug groups > Gastrointestinal agent > DG01489  5-HT3-receptor antagonist > DG02838  Mirtazapine
Drug groups > Metabolizing enzyme substrate > DG01892  CYP1A2 substrate > DG02838  Mirtazapine
Drug groups > Metabolizing enzyme substrate > DG01644  CYP2D6 substrate > DG02838  Mirtazapine
Drug groups > Metabolizing enzyme substrate > DG01633  CYP3A/CYP3A4 substrate > DG02913  CYP3A4 substrate > DG02838  Mirtazapine
Target-based classification of drugs > G Protein-coupled receptors > Rhodopsin family > Adrenaline > ADRA2
Target-based classification of drugs > G Protein-coupled receptors > Rhodopsin family > Serotonin > HTR2
Target-based classification of drugs > Ion channels > Ligand-gated ion channels > Serotonin > HTR3
Drug metabolizing enzymes and transporters [br08309.html] > Drug metabolizing enzymes

Comment:
ATC code: N06AX11
Chemical structure group: DG02838
Product (DG02838): D00563<JP/US>

Cross-references:
PubChem: 363669769
